lnd (ZFIN:ZDB-GENE-070117-2159)
GO-CAM causal activity model. Organism: Danio rerio.

Annotated activities:
- ZDB-GENE-070117-2159 acts causally upstream of or within developmental pigmentation [mutant phenotype: PMID 9007256]